Target: PALS1
Organism: Homo sapiens
Identifier: Q8N3R9
Protein name: Protein PALS1

Regulation collected from pathway and interaction resources:
1. Binding partners, no direction known: AMOT [HINT, KEGG; PMID 19615732, 21481793, 24255178, 24366813, 33961781]; CRB3 [BioGRID, HINT, HPRD, KEGG, Wang; PMID 20861307, 33961781, 12527193, 12771187]; LIN7A [HINT, HPRD, HuRI, IntAct; PMID 24366813, 33961781, 10753959, 25416956, 31515488, 32296183]; LIN7B [HINT, HuRI, IntAct; PMID 33961781, 32296183]; LIN7C [HINT, HuRI, IntAct; PMID 24366813, 33961781, 32296183]; MPDZ [HINT, KEGG; PMID 24366813, 33961781]; MPP4 [HPRD, IntAct, KEGG; PMID 15914641]; PARD6A [KEGG, Wang]; PARD6B [HPRD, Wang; PMID 12545177]; PATJ [DOMINO, HINT, HPRD, IntAct, KEGG, SPIKE, Wang; PMID 11927608, 21481793, 24366813, 33961781]

Intercellular roles and location: intracellular, intracellular intercellular related, plasma membrane, tight junction